Organism: Homo sapiens

Regulation collected from pathway and interaction resources:
- Signalling regulators without a cited paper, each inhibits [this gene product]: SNCA [Wang]
- AR (Androgen receptor) regulates transcription of [this gene product] [HTRIdb; PMID 20610535]
- BRCA2 (Breast cancer type 2 susceptibility protein) regulates transcription of [this gene product] [TRRUST; PMID 17563742]
- Small molecules without a cited paper, each acts on [this gene product]: 11556711, 25183872, 387447 [CancerDrugsDB]
- Binding partners, no direction known: BRCA2 [SPIKE; PMID 17563742]; GORASP2 [HuRI, SPIKE; PMID 16713569]; HSPB1 [SPIKE, Wang; PMID 17145710]; PAAF1 [HINT, SPIKE, Wang; PMID 17353931, 35271311, 17145710]; PSMA1 [HINT, Macrophage, SPIKE, Wang; PMID 17353931, 35271311, 15653075, 9620878, 9741626, 17145710]; PSMA2 [HINT, Macrophage, SPIKE, Wang; PMID 17353931, 35271311, 15653075, 9620878, 9741626, 17145710]; PSMA3 [HINT, Macrophage, SPIKE, Wang; PMID 17353931, 35271311, 15653075, 9620878, 9741626, 17145710]; PSMA4 [Macrophage, Wang; PMID 15653075, 9620878, 9741626]; PSMA5 [Macrophage, Wang; PMID 15653075, 9620878, 9741626]; PSMA6 [HINT, Macrophage, SPIKE, Wang; PMID 17353931, 35271311, 15653075, 9620878, 9741626, 17145710]; PSMA7 [Macrophage, Wang; PMID 15653075, 9620878, 9741626]; PSMB1 [Macrophage, Wang; PMID 9620878, 9741626]; PSMB10 [Macrophage, Wang; PMID 15653075]; PSMB2 [HINT, Macrophage, Wang; PMID 35271311, 35858375, 9620878, 9741626]; PSMB3 [HINT, IntAct, Macrophage, SPIKE, Wang; PMID 17353931, 33961781, 35271311, 15653075, 9620878, 9741626, 17145710]; PSMB4 [Macrophage, Wang; PMID 15653075, 9620878, 9741626]; PSMB5 [HINT, Macrophage, SPIKE, Wang; PMID 17353931, 35271311, 9620878, 9741626, 17145710]; PSMB6 [Macrophage, Wang; PMID 15653075, 9620878, 9741626]; PSMB7 [HINT, IntAct, Macrophage, SPIKE, Wang; PMID 17353931, 33961781, 35271311, 15653075, 9620878, 9741626, 17145710]; PSMB8 [Macrophage, Wang; PMID 15653075, 9620878, 9741626]; PSMB9 [Macrophage, Wang; PMID 15653075]; PSMC1 [HINT, IntAct, Macrophage, SPIKE, Wang; PMID 17353931, 26496610, 27428775, 27791164, 28292943, 28541292, 29636472, 30479383, 32783951, 33961781, 35271311, 35477760, 9476896, 17145710]; PSMC2 [HINT, Macrophage, SPIKE, Wang; PMID 17353931, 35271311, 9476896, 17145710]; PSMC3 [HINT, IntAct, Macrophage, SPIKE, Wang; PMID 17353931, 33961781, 35271311, 9476896, 17145710]; PSMC4 [HINT, IntAct, Macrophage, SPIKE, Wang; PMID 17353931, 27428775, 27791164, 28292943, 28541292, 29636472, 30479383, 32783951, 33961781, 35271311, 35477760, 9476896, 17145710]; PSMC5 [HINT, IntAct, Macrophage, SPIKE, Wang; PMID 17353931, 27428775, 27791164, 28292943, 28541292, 29636472, 30479383, 32783951, 33961781, 35271311, 35477760, 35858375, 9476896, 17145710]; PSMC6 [HINT, IntAct, Macrophage, SPIKE, Wang; PMID 17353931, 35271311, 9476896, 17145710]; PSMD1 [HINT, Macrophage, SPIKE, Wang; PMID 17353931, 35271311, 9476896, 17145710]; PSMD10 [HINT, IntAct, SPIKE, Wang; PMID 17353931, 19490896, 33961781, 35271311, 17145710]; PSMD11 [HINT, IntAct, Macrophage, SPIKE, Wang; PMID 17353931, 27342858, 27428775, 27791164, 28292943, 28541292, 29636472, 30479383, 32783951, 35271311, 35477760, 35858375, 9476896, 17145710]
- Binding partners, no direction known: PSMD12 [HINT, IntAct, SPIKE, Wang; PMID 17353931, 28292943, 33961781, 35271311, 17145710]; PSMD13 [HINT, IntAct, Macrophage, SPIKE, Wang; PMID 17353931, 28292943, 33961781, 35271311, 9476896, 17145710]; PSMD14 [HINT, IntAct, SPIKE, Wang; PMID 17353931, 19615732, 26496610, 27791164, 28292943, 29636472, 30479383, 32783951, 17145710]; PSMD2 [HINT, IntAct, Macrophage, SPIKE, Wang; PMID 17353931, 28292943, 33961781, 35271311, 9476896, 17145710]; PSMD3 [HINT, IntAct, Macrophage, SPIKE, Wang; PMID 17353931, 27342858, 27428775, 27791164, 28292943, 28541292, 29636472, 30479383, 32783951, 33961781, 35271311, 35477760, 35858375, 9476896, 17145710]; PSMD4 [HINT, IntAct, Macrophage, SPIKE, Wang; PMID 16990800, 17353931, 33961781, 35271311, 9476896, 17145710]; PSMD5 [HINT, Macrophage, Wang; PMID 19490896, 33961781, 9476896]; PSMD7 [HINT, IntAct, Macrophage, SPIKE, Wang; PMID 17353931, 19615732, 27342858, 27428775, 27791164, 28292943, 28541292, 29636472, 30479383, 32783951, 33961781, 35271311, 35477760, 35858375, 9476896, 17145710]; PSMD8 [Macrophage, SPIKE, Wang; PMID 9476896, 17145710, 17353931]; PSMD9 [HINT, Wang; PMID 33961781, 35271311]; RAD23B [DOMINO, SPIKE, Wang; PMID 16424905]; SEM1 [HINT, Lit-BM-17, Wang; PMID 17563742, 27342858, 27428775, 27791164, 28292943, 28541292, 29636472, 30479383, 32783951, 35271311, 35477760, 35858375, 18775730, 24515614]; SEM1 [HINT, Lit-BM-17, Wang; PMID 17563742, 27342858, 27428775, 27791164, 28292943, 28541292, 29636472, 30479383, 32783951, 35271311, 35477760, 35858375, 18775730, 24515614]; TRAF6 [CancerCellMap, HINT, HPRD, NetPath, SPIKE; PMID 14743216, 17353931, 17145710]; UCHL5 [HINT, Wang; PMID 18922472, 19490896, 19615732, 33961781, 35271311]; ZFAND5 [HPRD, SPIKE; PMID 16424905]

Intercellular roles and location: ecm, intracellular
NetPath pathways: Tumor necrosis factor (TNF) alpha

Target: PSMD6
Identifier: Q15008
Protein name: 26S proteasome non-ATPase regulatory subunit 6